A compound

[Properties]
Formula: C25H39NO6
Exact mass: 449.2777
Mol weight: 449.58

[Classification]
Phytochemical compounds > Alkaloids > Alkaloids derived by amination reactions > Terpenoid alkaloids

The compound described above: Condelphine
KEGG compound C08671

[Cross-references]
CAS: 7633-69-4
PubChem: 10864
ChEBI: 3852
KNApSAcK: C00001627
J-GLOBAL: J40.280J
